Fbxl2 (MGI:MGI:1919429)
Organism: Mus musculus
Type: Gene Ontology causal activity model

Annotated activities:
- Fbxl2 acts causally upstream of or within protein monoubiquitination (occurs in epithelial cell of lung; occurs in lung epithelium) [mutant phenotype: PMID 21343341]
- Fbxl2 acts causally upstream of or within ubiquitin-dependent protein catabolic process (occurs in epithelial cell of lung; occurs in lung epithelium) [mutant phenotype: PMID 21343341]
- Fbxl2 acts causally upstream of or within protein monoubiquitination [genetic interaction: PMID 21343341]
- Fbxl2 has protein binding; input Pcyt1a [physical interaction: PMID 21343341]